PCBP1: innate immunity interactions
Curated in InnateDB. Organism: Homo sapiens.

- ADRB2 physically associates with PCBP1 (physical association). coimmunoprecipitation, epithelial cell, embryonic kidney cell line, PMID 23798571
- EEB physically associates with PCBP1 (physical association). anti bait coimmunoprecipitation, epithelial cell, prostate gland, PMID 24457600